Organism: Salmonella paratyphi C (strain RKS4594)

Sub-pathway: D-ribose 5-phosphate from beta-D-ribopyranose
Step 1 of 2: D-ribose pyranase, gene rbsD (SPC_3966), UniProt C0Q2P8, EC 5.4.99.62
  beta-D-ribopyranose = beta-D-ribofuranose [RHEA:25432]
  Location: Cytoplasm
  Function: Catalyzes the interconversion of beta-pyran and beta-furan forms of D-ribose.
  Evidence for the pathway: by sequence model

Pathway: D-ribose degradation (carbohydrate metabolism) in Salmonella paratyphi C (strain RKS4594).
